Pkmyt1: innate immunity interactions
Curated in InnateDB. Organism: Mus musculus.

- Pkmyt1 interacts with Tal1 (physical association; Pkmyt1 dna). chromatin immunoprecipitation assay, hematopoietic progenitor cell, hematopoietic cell line, PMID 19346495